UDP-N-acetyl-alpha-D-glucosamine biosynthesis in Rubrobacter xylanophilus (strain DSM 9941 / JCM 11954 / NBRC 16129 / PRD-1)

Class: Nucleotide-sugar biosynthesis

Sub-pathway: N-acetyl-alpha-D-glucosamine 1-phosphate from alpha-D-glucosamine 6-phosphate (route II)
Step 2 of 2: Bifunctional protein GlmU, gene glmU (Rxyl_0894), UniProt Q1AXL7, EC 2.7.7.23, 2.3.1.157
  alpha-D-glucosamine 1-phosphate + acetyl-CoA = N-acetyl-alpha-D-glucosamine 1-phosphate + CoA + H(+) [RHEA:13725]
  N-acetyl-alpha-D-glucosamine 1-phosphate + UTP + H(+) = UDP-N-acetyl-alpha-D-glucosamine + diphosphate [RHEA:13509]
  Cofactors: Mg(2+)
  Location: Cytoplasm
  Function: Catalyzes the last two sequential reactions in the de novo biosynthetic pathway for UDP-N-acetylglucosamine (UDP-GlcNAc). The C-terminal domain catalyzes the transfer of acetyl group from acetyl coenzyme A to glucosamine-1-phosphate (GlcN-1-P) to produce N-acetylglucosamine-1-phosphate (GlcNAc-1-P), which is converted into UDP-GlcNAc by the transfer of uridine 5-monophosphate (from uridine 5-triphosphate), a reaction catalyzed by the N-terminal domain.
  Evidence for the pathway: by sequence model

Sub-pathway: UDP-N-acetyl-alpha-D-glucosamine from N-acetyl-alpha-D-glucosamine 1-phosphate
Step 1 of 1: Bifunctional protein GlmU, gene glmU (Rxyl_0894), UniProt Q1AXL7, EC 2.7.7.23, 2.3.1.157
  alpha-D-glucosamine 1-phosphate + acetyl-CoA = N-acetyl-alpha-D-glucosamine 1-phosphate + CoA + H(+) [RHEA:13725]
  N-acetyl-alpha-D-glucosamine 1-phosphate + UTP + H(+) = UDP-N-acetyl-alpha-D-glucosamine + diphosphate [RHEA:13509]
  Cofactors: Mg(2+)
  Location: Cytoplasm
  Evidence for the pathway: by sequence model
